MNXR115189: diphosphate:glycerol 1-phosphotransferase

Reaction: diphosphate (MNXM11) + glycerol (MNXM89612) = H(+) (MNXM1) + sn-glycerol 3-phosphate (MNXM66) + phosphate (MNXM9)
Mass and charge balanced.
Compounds:
- diphosphate (MNXM11; chebi:33019), HO7P2, charge -3, SMILES [H]OP(=O)([O-])OP(=O)([O-])[O-]
- glycerol (MNXM89612; chebi:17754), C3H8O3, charge 0, SMILES OCC(O)CO
- H(+) (MNXM1; mnx:PROTON), H, charge 1, SMILES [H+]
- sn-glycerol 3-phosphate (MNXM66; chebi:57597), C3H7O6P, charge -2, SMILES O=P([O-])([O-])OC[C@H](O)CO
- phosphate (MNXM9; chebi:43474), HO4P, charge -2, SMILES [H]OP(=O)([O-])[O-]
EC numbers: 2.7.1.79 (diphosphate--glycerol phosphotransferase)

The same reaction in each source database:
- MetaCyc 2.7.1.79-RXN: diphosphate + glycerol = H+ + phosphate + sn-glycerol 3-phosphate
- ModelSEED rxn00767 (diphosphate:glycerol 1-phosphotransferase; PPi-glycerol phosphotransferase; Pyrophosphate:glycerol 1-phosphotransferase; R01044; diphosphate-glycerol phosphotransferase; pyrophosphate-glycerol phosphotransferase): PPi + Glycerol = Phosphate + H+ + Glycerol-3-phosphate
- ModelSEED rxn17678 (diphosphate:glycerol 1-phosphotransferase; 2.7.1.79-RXN.c; PPi-glycerol phosphotransferase; Pyrophosphate:glycerol 1-phosphotransferase; diphosphate-glycerol phosphotransferase; pyrophosphate-glycerol phosphotransferase): PPi + Glycerol = Phosphate + H+ + Glycerol-3-phosphate
